Organism: Nitrosococcus oceani (strain ATCC 19707 / BCRC 17464 / JCM 30415 / NCIMB 11848 / C-107)

Sub-pathway: spermidine from putrescine
Step 1 of 1: Polyamine aminopropyltransferase, gene speE (Noc_0558), UniProt Q3JDL8, EC 2.5.1.16
  S-adenosyl 3-(methylsulfanyl)propylamine + putrescine = S-methyl-5'-thioadenosine + spermidine + H(+) [RHEA:12721]
  Location: Cytoplasm
  Evidence for the pathway: by sequence model

Pathway: spermidine biosynthesis (amine and polyamine biosynthesis) in Nitrosococcus oceani (strain ATCC 19707 / BCRC 17464 / JCM 30415 / NCIMB 11848 / C-107).
